TEX14 (Homo sapiens): relations recorded in Comparative Toxicogenomics Database
This database curates links between chemicals and genes. Its gene-to-gene pairs are inferred by rule, often only because both genes are linked to the same chemical, so the cited papers may not show a direct effect.

TEX14 has its expression controlled by NOG [PMID 27188386]; PPARA [PMID 19710929].
TEX14 is affected by Arsenic [PMID 25304211]; CGP 52608 [PMID 28238834]; FR900359 [PMID 37730182]; N(alpha)-methyl-L-tryptophan [PMID 31054353]; acrylamide [PMID 32763439]; aflatoxin B1 [PMID 30157460]; aristolochic acid A [PMID 33212167]; benzo[a]pyrene [PMID 27901495, 30157460]; dorsomorphin [PMID 27188386]; folic acid [PMID 21867686]; methylisothiazolinone [PMID 31629900]; pirinixic acid [PMID 19710929]; silicon dioxide [PMID 23806026]; sodium dodecyl sulfate [PMID 31734321]; trichostatin A [PMID 28542535]; urethane [PMID 28818685]; valproic acid [PMID 27188386].
TEX14 is in a complex with RORA.